TGOLN2 (Homo sapiens): relations recorded in Comparative Toxicogenomics Database
Gene-to-gene relations here were derived automatically, often by joining two papers through a shared chemical. They need not mean that one gene acts on the other.

TGOLN2 is affected by 2,3,7,8-tetrachlorodibenzodioxine [PMID 23397585, 32109520, 34747641]; 3,3',5-triiodo-L-thyronine [PMID 23397585]; Arsenic Trioxide [PMID 20458559]; Bisphenol B [PMID 34186270]; CGP 52608 [PMID 28238834]; Cuprizon [PMID 34122009]; FR900359 [PMID 37730182]; N(alpha)-methyl-L-tryptophan [PMID 31054353]; Selenium [PMID 19244175]; Vitamin E [PMID 19244175]; acrolein [PMID 32699268, 32845096]; all-trans-retinoic acid [PMID 15498508, 33167477]; alpha-pinene [PMID 32699268]; amiodarone [PMID 23397585]; benzatropine [PMID 34122009]; benzene [PMID 15929907]; benzo[a]pyrene [PMID 27901495]; benzo[a]pyrene diol epoxide I [PMID 20018196]; bisphenol A [PMID 34186270]; butanal [PMID 26079696]; cadmium dichloride [PMID 23397585, 24527689]; caffeine [PMID 35688186]; cannabidiol [PMID 34122009]; chloroquine [PMID 29940786]; clozapine [PMID 34122009].
TGOLN2 is affected by copper(II) sulfate [PMID 19549813]; coumarin [PMID 35688186]; cyclosporin A [PMID 25562108]; dimethoate [PMID 23397585]; doxorubicin [PMID 29803840]; enzacamene [PMID 23397585]; haloperidol [PMID 34122009]; methimazole [PMID 23397585]; methoxychlor [PMID 23397585]; methyl methanesulfonate [PMID 23649840]; methylmercury compound [PMID 23397585]; nickel sulfate [PMID 18651567]; ozone [PMID 32699268, 32845096]; quercetin [PMID 35688186]; ribonucleotide; tamibarotene [PMID 15498508]; tert-butyl hydroperoxide [PMID 15336504]; testosterone enanthate [PMID 17440010]; torcetrapib [PMID 23228038]; uranium atom [PMID 15672453]; valproic acid [PMID 23179753, 27188386, 28001369]; volatile organic compound [PMID 32699268].
TGOLN2 is in a complex with RORA.